A human disease entry

This disease is Excoriation disorder.
KEGG disease H01449
Also called: Skin picking disorder
Category: Mental and behavioural disorder

Excoriation Disorder, also known as Skin Picking Disorder, is characterized by the repetitive and compulsive scratching or picking of skin, which causes tissue damage. Patients spend a significant amount of time each day picking their skin, that causes psychosocial impairment. Triggers to pick vary greatly. For example, stress, anxiety, boredom, and feeling tired or angry have all been reported as triggers. Co-occurring psychiatric conditions are common in this disease. The most commonly reported comorbid conditions are trichotillomania, substance dependence, major depressive disorder, anxiety disorders, obsessive compulsive disorder (OCD), and body dysmorphic disorder (BDD). So far, there is no clear neurobiological explanation for the etiology of this disease. Recent research showed bilateral abnormalities in the anterior cingulate cortex and abnormalities on the left temporoparietal junction. Another study has shown deficits in motor inhibition, which appears to be correlated with frontal cortex abnormalities. Furthermore, severity of excoriation disorder may be associated with higher levels of impulsivity. Treatment for this disease has largely focused on cognitive behavioral therapy and pharmacology. Early psychosocial treatment studies provided evidence for skin picking reduction with habit reversal or acceptance-enhanced behavior therapy (AEBT). The data for selective serotonin reuptake inhibitors (SSRIs) efficacy in this disease are not convincing, although some studies suggested that fluoxetine is effective. Tricyclic antidepressants, neuroleptics, and the dopamine-blocking opioid antagonist have also been found to be effective for skin-picking.

Classification
- Human diseases in ICD-11 classification > 06 Mental, behavioural or neurodevelopmental disorders > Obsessive-compulsive or related disorders > 6B25  Body-focused repetitive behaviour disorders

Comment
- In the fifth edition of Diagnostic and Statistical Manual of Mental Disorders (DSM-5), excoriation disorder has been subsumed into the obsessive-compulsive disorders and related disorders (OCDRD) category.

Cross-references
- ICD-11: 6B25.1

References
- Oliveira EC et al. Excoriation disorder: impulsivity and its clinical associations. J Anxiety Disord 30:19-22 (2015) doi:10.1016/j.janxdis.2014.12.010
- Grant JE et al. Skin picking disorder. Am J Psychiatry 169:1143-9 (2012) doi:10.1176/appi.ajp.2012.12040508
- Odlaug BL and Grant JE. Pathologic skin picking. Am J Drug Alcohol Abuse 36:296-303 (2010) doi:10.3109/00952991003747543
- Flessner CA et al. Acceptance-enhanced behavior therapy (AEBT) for trichotillomania and chronic skin picking: exploring the effects of component sequencing. Behav Modif 32:579-94 (2008) PMID:18334614 [treatment]
- Jafferany M et al. An open-label trial of topiramate in the treatment of skin picking in pervasive developmental disorder not otherwise specified. Prim Care Companion J Clin Psychiatry 12:PCC.09l00829 (2010) PMID:20694122 [Drug]
